Reaction: 9(S)-HPODE <-> H2O + Epoxide (SABIO-RK)
MetaNetX Reaction: MNXR130222

Arabidopsis thaliana: hydroperoxide dehydratase (EC 4.2.1.92), CYP74A (Q96242). Source: Allene oxide synthase from Arabidopsis thaliana (CYP74A1) exhibits dual specificity that is regulated by monomer-micelle association (PMID 16831431).
  9(S)-HPODE => Epoxide + H2O; recombinant; pH 6.5, 25 °C; Km(9(S)-HPODE) 5.9e-06 ± 1.6e-06 M, kcat/Km(9(S)-HPODE) 8e+05 M^-1 s^-1, kcat 4.9 ± 0.4 s^-1
  9(S)-HPODE => H2O + Epoxide; recombinant; pH 6.5, 25 °C; kcat 12 ± 1 s^-1, Km(9(S)-HPODE) 5.75e-05 ± 7.4e-06 M, kcat/Km(9(S)-HPODE) 2e+05 M^-1 s^-1